Reaction: NADP+ + 5,6,7,8-Tetrahydrofolate <-> H+ + NADPH + Dihydrofolate (SABIO-RK) (part 3 of 4)

Lactobacillus casei: dihydrofolate reductase (EC 1.5.1.3), folA (P00381). Source: Purification and characterization of the bifunctional thymidylate synthetase-dihydrofolate reductase from methotrexate-resistant Leishmania tropica (PMID 3922404).
  - H+ + NADPH + Dihydrofolate => NADP+ + 5,6,7,8-Tetrahydrofolate; rate law Michaelis-Menten; pH 7.8, 25 °C; Km(Dihydrofolate) 1.5e-06 ± 2e-07 M, Vmax 0.0002833 ± 1.667e-05 mol s^-1 g^-1, concentration(NADPH) 0.0001 M
Lactobacillus casei: dihydrofolate reductase (EC 1.5.1.3), folA (P00381). Source: Role of the active-site carboxylate in dihydrofolate reductase: kinetic and spectroscopic studies of the aspartate 26-->asparagine mutant of the Lactobacillus casei enzyme (PMID 7893701).
  - H+ + Dihydrofolate + NADPH => NADP+ + 5,6,7,8-Tetrahydrofolate; Kd(NADPH) 1e-08 ± 1e-09 M, Kd(Dihydrofolate) 2.4e-07 ± 2e-08 M
  - NADPH + H+ + Dihydrofolate => NADP+ + 5,6,7,8-Tetrahydrofolate; inhibited by Methotrexate alpha,gamma-diamide; Kd(Methotrexate alpha,gamma-diamide) 1.5e-07 ± 4e-09 M
  - Dihydrofolate + H+ + NADPH => 5,6,7,8-Tetrahydrofolate + NADP+; Kd(Dihydrofolate) 1.6e-06 ± 6e-08 M, Kd(NADPH) 1e-08 ± 1e-09 M
  - Dihydrofolate + NADPH + H+ => NADP+ + 5,6,7,8-Tetrahydrofolate; inhibited by Methotrexate alpha,gamma-diamide; Kd(Methotrexate alpha,gamma-diamide) 6e-07 ± 6e-08 M
  - NADPH + Dihydrofolate + H+ => 5,6,7,8-Tetrahydrofolate + NADP+; recombinant; pH 5.5, 25 °C; kcat 25 ± 0.8 s^-1, concentration(NADPH) 5e-05 M, Km(Dihydrofolate) 1e-06 ± 5e-07 M, concentration(Dihydrofolate) 0 to 5e-05 M, kcat/Km(Dihydrofolate) 2.5e+07 M^-1 s^-1
  - Dihydrofolate + NADPH + H+ => 5,6,7,8-Tetrahydrofolate + NADP+; recombinant; pH 7.5, 25 °C; concentration(NADPH) 5e-05 M, Km(Dihydrofolate) 1e-06 ± 5e-07 M, kcat 10 ± 0.5 s^-1, kcat/Km(Dihydrofolate) 1e+07 M^-1 s^-1, concentration(Dihydrofolate) 0 to 5e-05 M
  - NADPH + Dihydrofolate + H+ => NADP+ + 5,6,7,8-Tetrahydrofolate; concentration(Dihydrofolate) 0 to 5e-05 M, kcat 5.5 ± 0.1 s^-1, Km(Dihydrofolate) 1.6e-06 ± 3e-07 M, concentration(NADPH) 5e-05 M, kcat/Km(Dihydrofolate) 3.4e+06 M^-1 s^-1
  - H+ + Dihydrofolate + NADPH => 5,6,7,8-Tetrahydrofolate + NADP+; concentration(NADPH) 5e-05 M, kcat/Km(Dihydrofolate) 7.9e+05 M^-1 s^-1, kcat 1.1 ± 0.02 s^-1, concentration(Dihydrofolate) 0 to 5e-05 M, Km(Dihydrofolate) 1.4e-06 ± 2e-07 M
Lactobacillus casei: dihydrofolate reductase (EC 1.5.1.3), folA (P00381). Source: Structure-based design and synthesis of lipophilic 2,4-diamino-6-substituted quinazolines and their evaluation as inhibitors of dihydrofolate reductases and potential antitumor agents (PMID 9719595).
  - Dihydrofolate + NADPH + H+ => NADP+ + 5,6,7,8-Tetrahydrofolate; inhibited by 2,4-Diamino-6-[N-(benzyl)amino]quinazoline; concentration(Dihydrofolate) 5e-05 M, concentration(NADPH) 8e-05 M, IC50(2,4-Diamino-6-[N-(benzyl)amino]quinazoline) 2.7e-06 M
  - Dihydrofolate + H+ + NADPH => 5,6,7,8-Tetrahydrofolate + NADP+; inhibited by 2,4-Diamino-6-[N-(2',5'-dimethoxybenzyl)amino]quinazoline; IC50(2,4-Diamino-6-[N-(2',5'-dimethoxybenzyl)amino]quinazoline) 3e-06 M, concentration(NADPH) 8e-05 M, concentration(Dihydrofolate) 5e-05 M
  - H+ + Dihydrofolate + NADPH => 5,6,7,8-Tetrahydrofolate + NADP+; inhibited by 2,4-Diamino-6-[N-(3',5'-dimethoxybenzyl)amino]quinazoline; concentration(NADPH) 8e-05 M, concentration(Dihydrofolate) 5e-05 M, IC50(2,4-Diamino-6-[N-(3',5'-dimethoxybenzyl)amino]quinazoline) 2.3e-06 M
  - NADPH + H+ + Dihydrofolate => 5,6,7,8-Tetrahydrofolate + NADP+; inhibited by 2,4-Diamino-6-[N-(2',4'-dimethoxybenzyl)amino]quinazoline; concentration(Dihydrofolate) 5e-05 M, IC50(2,4-Diamino-6-[N-(2',4'-dimethoxybenzyl)amino]quinazoline) 2.1e-06 M, concentration(NADPH) 8e-05 M
  - NADPH + H+ + Dihydrofolate => NADP+ + 5,6,7,8-Tetrahydrofolate; inhibited by 2,4-Diamino-6-[N-(3',4',5'-trimethoxybenzyl)amino]quinazoline; concentration(Dihydrofolate) 5e-05 M, concentration(NADPH) 8e-05 M, IC50(2,4-Diamino-6-[N-(3',4',5'-trimethoxybenzyl)amino]quinazoline) 2.8e-06 M
  - Dihydrofolate + H+ + NADPH => 5,6,7,8-Tetrahydrofolate + NADP+; inhibited by 2,4-Diamino-6-[N-(2',3',4'-trimethoxybenzyl)amino]quinazoline; concentration(Dihydrofolate) 5e-05 M, IC50(2,4-Diamino-6-[N-(2',3',4'-trimethoxybenzyl)amino]quinazoline) 2e-06 M, concentration(NADPH) 8e-05 M
  - H+ + Dihydrofolate + NADPH => 5,6,7,8-Tetrahydrofolate + NADP+; inhibited by 2,4-Diamino-6-[N-(2',4',5'-trimethoxybenzyl)amino]quinazoline; IC50(2,4-Diamino-6-[N-(2',4',5'-trimethoxybenzyl)amino]quinazoline) 1.6e-06 M, concentration(NADPH) 8e-05 M, concentration(Dihydrofolate) 5e-05 M
  - NADPH + Dihydrofolate + H+ => NADP+ + 5,6,7,8-Tetrahydrofolate; inhibited by 2,4-Diamino-6-[N-(2',4',6'-trimethoxybenzyl)amino]quinazoline; concentration(NADPH) 8e-05 M, concentration(Dihydrofolate) 5e-05 M, IC50(2,4-Diamino-6-[N-(2',4',6'-trimethoxybenzyl)amino]quinazoline) 3.7e-05 M
  - H+ + Dihydrofolate + NADPH => 5,6,7,8-Tetrahydrofolate + NADP+; inhibited by 2,4-Diamino-6-[N-(1'-naphthylmethylene)amino]quinazoline; concentration(NADPH) 8e-05 M, IC50(2,4-Diamino-6-[N-(1'-naphthylmethylene)amino]quinazoline) 1.8e-06 M, concentration(Dihydrofolate) 5e-05 M
  - NADPH + Dihydrofolate + H+ => NADP+ + 5,6,7,8-Tetrahydrofolate; inhibited by 2,4-Diamino-6-[N-(2',5'-dimethoxybenzyl)-N-methylamino]quinazoline; concentration(NADPH) 8e-05 M, concentration(Dihydrofolate) 5e-05 M, IC50(2,4-Diamino-6-[N-(2',5'-dimethoxybenzyl)-N-methylamino]quinazoline) 1.3e-07 M
  - H+ + NADPH + Dihydrofolate => 5,6,7,8-Tetrahydrofolate + NADP+; inhibited by 2,4-Diamino-6-[N-(3',4'-dimethoxybenzyl)-N-methylamino]quinazoline; IC50(2,4-Diamino-6-[N-(3',4'-dimethoxybenzyl)-N-methylamino]quinazoline) 3.7e-08 M, concentration(NADPH) 8e-05 M, concentration(Dihydrofolate) 5e-05 M
  - NADPH + Dihydrofolate + H+ => NADP+ + 5,6,7,8-Tetrahydrofolate; inhibited by 2,4-Diamino-6-[N-(2',4'-dimethoxybenzyl)(methyl)amino]-quinazoline; concentration(Dihydrofolate) 5e-05 M, concentration(NADPH) 8e-05 M, IC50(2,4-Diamino-6-[N-(2',4'-dimethoxybenzyl)(methyl)amino]-quinazoline) 1.2e-07 M
  - Dihydrofolate + H+ + NADPH => 5,6,7,8-Tetrahydrofolate + NADP+; inhibited by 2,4-Diamino-6-[N-(2',3',4'-trimethoxybenzyl)(methyl)amino]quinazoline; concentration(Dihydrofolate) 5e-05 M, concentration(NADPH) 8e-05 M, IC50(2,4-Diamino-6-[N-(2',3',4'-trimethoxybenzyl)(methyl)amino]quinazoline) 5.9e-08 M
  - NADPH + H+ + Dihydrofolate => NADP+ + 5,6,7,8-Tetrahydrofolate; inhibited by 2,4-Diamino-6-[N-(2',3'-naphthyl)(methyl)amino]quinazoline; concentration(NADPH) 8e-05 M, concentration(Dihydrofolate) 5e-05 M, IC50(2,4-Diamino-6-[N-(2',3'-naphthyl)(methyl)amino]quinazoline) 2.1e-08 M
  - H+ + NADPH + Dihydrofolate => NADP+ + 5,6,7,8-Tetrahydrofolate; inhibited by Trimetrexate; IC50(Trimetrexate) 5.4e-08 M, concentration(NADPH) 8e-05 M, concentration(Dihydrofolate) 5e-05 M
  - H+ + Dihydrofolate + NADPH => 5,6,7,8-Tetrahydrofolate + NADP+; inhibited by Trimethoprim; concentration(NADPH) 8e-05 M, IC50(Trimethoprim) 2.6e-07 M, concentration(Dihydrofolate) 5e-05 M
Leishmania major: dihydrofolate reductase (EC 1.5.1.3), LmjF06.0860 (P07382). Source: Isolation and characterization of a mutant dihydrofolate reductase-thymidylate synthase from methotrexate-resistant Leishmania cells (PMID 8144647).
  - H+ + NADPH + Dihydrofolate => 5,6,7,8-Tetrahydrofolate + NADP+; tissue promastigote; recombinant; pH 7.4, 25 °C; kcat 29 ± 7 s^-1, Km(Dihydrofolate) 1.3e-06 ± 3e-07 M, Km(NADPH) 9e-07 ± 1e-07 M
  - NADPH + Dihydrofolate + H+ => NADP+ + 5,6,7,8-Tetrahydrofolate; tissue promastigote; Km(Dihydrofolate) 1.6e-06 ± 3e-07 M, kcat 7.6 ± 0.8 s^-1, Km(NADPH) 1.2e-06 ± 2e-07 M
  - NADPH + H+ + Dihydrofolate => NADP+ + 5,6,7,8-Tetrahydrofolate; tissue promastigote; inhibited by Methotrexate; rate law Slow-binding inhibition; recombinant; pH 7.4, 25 °C; concentration(Dihydrofolate) 1e-07 M, concentration(Methotrexate) 0 to 3e-08 M, Ki(Methotrexate) 1.8e-10 M, concentration(unknown compound) 8e-10 M
  - NADPH + Dihydrofolate + H+ => NADP+ + 5,6,7,8-Tetrahydrofolate; tissue promastigote; inhibited by Methotrexate; concentration(Dihydrofolate) 1e-07 M, concentration(Enzyme) 4.2e-09 M, Ki(Methotrexate) 5.8e-09 M, concentration(Methotrexate) 0 to 1e-06 M
Leishmania major: dihydrofolate reductase (EC 1.5.1.3), LmjF06.0860 (P07382). Source: Functional expression of the dihydrofolate reductase domain of Leishmania major dihydrofolate reductase-thymidylate synthase bifunctional protein (PMID 8812831).
  - H+ + NADPH + Dihydrofolate => 5,6,7,8-Tetrahydrofolate + NADP+; concentration(Dihydrofolate) 0 to 6e-06 M, kcat 5 s^-1, concentration(NADPH) 0 to 6e-06 M, Km(NADPH) 0 to 1e-06 M, Km(Dihydrofolate) 0 to 1e-06 M
Leishmania major: dihydrofolate reductase (EC 1.5.1.3), LmjF06.0860 (P07382). Source: Kinetic reaction scheme for the dihydrofolate reductase domain of the bifunctional thymidylate synthase-dihydrofolate reductase from Leishmania major (PMID 9724534).
  - H+ + Dihydrofolate + NADPH => 5,6,7,8-Tetrahydrofolate + NADP+; Kd(Dihydrofolate) 4.6e-07 ± 3e-08 M, rate const. 3.4e+07 ± 1e+06 M^-1 s^-1
  - Dihydrofolate + NADPH + H+ => 5,6,7,8-Tetrahydrofolate + NADP+; rate const. 2.1e+07 ± 1e+06 M^-1 s^-1, Kd(NADPH) 1.7e-07 ± 2e-08 M
  - 5,6,7,8-Tetrahydrofolate + NADP+ => NADPH + Dihydrofolate + H+; Kd(5,6,7,8-Tetrahydrofolate) 1.6e-08 ± 1e-08 M, rate const. 9 ± 0.5 s^-1
  - NADP+ + 5,6,7,8-Tetrahydrofolate => H+ + NADPH + Dihydrofolate; Kd(NADP+) 1.66e-06 ± 7e-08 M, rate const. 4.7e+07 ± 2e+06 M^-1 s^-1
  - 5,6,7,8-Tetrahydrofolate + NADP+ => NADPH + H+ + Dihydrofolate; Kd(NADP+) 1.24e-06 ± 1e-07 M, rate const. 2.1e+07 ± 1e+06 M^-1 s^-1
  - NADPH + H+ + Dihydrofolate => 5,6,7,8-Tetrahydrofolate + NADP+; Kd(NADPH) 4.9e-07 ± 3e-08 M, rate const. 2e+07 ± 2e+06 M^-1 s^-1
Leishmania major: dihydrofolate reductase (EC 1.5.1.3), PTR1 (Q01782). Source: The roles of pteridine reductase 1 and dihydrofolate reductase-thymidylate synthase in pteridine metabolism in the protozoan parasite Leishmania major (PMID 9153248).
  - H+ + Dihydrofolate + NADPH => 5,6,7,8-Tetrahydrofolate + NADP+; rate law Allosteric feedback inhibition; recombinant; pH 4.7, 30 °C; Ki(Dihydrofolate) 1.31e-05 ± 1.3e-06 M, Km(Dihydrofolate) 6.1e-06 ± 1e-06 M, concentration(NADPH) 0.0001 M, Vmax 3.667e-06 ± 1e-06 mol s^-1 g^-1, concentration(Dihydrofolate) 0 to 5e-05 M
  - Dihydrofolate + H+ + NADPH => 5,6,7,8-Tetrahydrofolate + NADP+; rate law Allosteric feedback inhibition; recombinant; pH 6, 30 °C; concentration(NADPH) 0.0001 M, Vmax 6.333e-06 ± 1.167e-06 mol s^-1 g^-1, concentration(Dihydrofolate) 0 to 5e-05 M, Ki(Dihydrofolate) 1.35e-05 ± 9e-07 M, Km(Dihydrofolate) 3.4e-06 ± 2e-07 M
  - H+ + NADPH + Dihydrofolate => 5,6,7,8-Tetrahydrofolate + NADP+; rate law Allosteric feedback inhibition; recombinant; pH 7, 30 °C; Km(Dihydrofolate) 5.4e-06 ± 1.2e-06 M, Vmax 4.167e-06 ± 6.667e-07 mol s^-1 g^-1, concentration(NADPH) 0.0001 M, concentration(Dihydrofolate) 0 to 5e-05 M, Ki(Dihydrofolate) 1.12e-05 ± 2.5e-06 M
  - Dihydrofolate + H+ + NADPH => 5,6,7,8-Tetrahydrofolate + NADP+; rate law Michaelis-Menten; recombinant; pH 6, 30 °C; concentration(Dihydrofolate) 5e-06 M, Km(NADPH) 1.42e-05 ± 1.2e-06 M, concentration(NADPH) 0 to 0.0001 M, Vmax 6.333e-06 ± 1.167e-06 mol s^-1 g^-1
  - H+ + Dihydrofolate + NADPH => 5,6,7,8-Tetrahydrofolate + NADP+; inhibited by Methotrexate; rate law Tight-binding inhibition; recombinant; pH 4.7, 30 °C; concentration(Dihydrofolate) 5e-06 M, concentration(NADPH) 0.0001 M, Ki(Methotrexate) 1.76e-07 ± 3.7e-08 M
  - Dihydrofolate + NADPH + H+ => NADP+ + 5,6,7,8-Tetrahydrofolate; inhibited by Methotrexate; rate law Tight-binding inhibition; recombinant; pH 6, 30 °C; concentration(NADPH) 0.0001 M, Ki(Methotrexate) 1.91e-07 ± 5e-08 M, concentration(Dihydrofolate) 5e-06 M
  - H+ + NADPH + Dihydrofolate => NADP+ + 5,6,7,8-Tetrahydrofolate; inhibited by Methotrexate; rate law Tight-binding inhibition; recombinant; pH 7, 30 °C; concentration(NADPH) 0.0001 M, Ki(Methotrexate) 5.09e-07 ± 1.85e-07 M, concentration(Dihydrofolate) 5e-06 M
Leishmania tarentolae: dihydrofolate reductase (EC 1.5.1.3), PTR1 (P42556). Source: The roles of pteridine reductase 1 and dihydrofolate reductase-thymidylate synthase in pteridine metabolism in the protozoan parasite Leishmania major (PMID 9153248).
  - Dihydrofolate + NADPH + H+ => NADP+ + 5,6,7,8-Tetrahydrofolate; rate law Allosteric feedback inhibition; recombinant; pH 6, 30 °C; Km(Dihydrofolate) 6.7e-06 ± 1.6e-06 M, Vmax 3.833e-06 ± 3.333e-07 mol s^-1 g^-1, concentration(NADPH) 0.0001 M, concentration(Dihydrofolate) 0 to 5e-05 M, Ki(Dihydrofolate) 2.15e-05 ± 3.2e-06 M
  - NADPH + Dihydrofolate + H+ => 5,6,7,8-Tetrahydrofolate + NADP+; rate law Michaelis-Menten; recombinant; pH 6, 30 °C; Km(NADPH) 1.2e-05 ± 5.5e-06 M, concentration(NADPH) 0 to 0.0001 M, Vmax 3.833e-06 ± 3.333e-07 mol s^-1 g^-1, concentration(Dihydrofolate) 5e-06 M
  - H+ + Dihydrofolate + NADPH => NADP+ + 5,6,7,8-Tetrahydrofolate; inhibited by Methotrexate; rate law Tight-binding inhibition; recombinant; pH 6, 30 °C; concentration(Dihydrofolate) 5e-06 M, concentration(NADPH) 0.0001 M, Ki(Methotrexate) 2.1e-07 ± 2.9e-08 M
Leishmania tropica: dihydrofolate reductase (EC 1.5.1.3).
  - H+ + NADPH + Dihydrofolate => 5,6,7,8-Tetrahydrofolate + NADP+; rate law Inhibition; pH 7, 25 °C; concentration(NADPH) 0.0001 M, Ki(Methotrexate) 1.3e-10 ± 4e-11 M, concentration(unknown compound) 3.2e-10 to 1.6e-09 M
  - NADPH + Dihydrofolate + H+ => NADP+ + 5,6,7,8-Tetrahydrofolate; rate law Michaelis-Menten; pH 7, 25 °C; concentration(NADPH) 0.0001 M, Km(Dihydrofolate) 1e-06 ± 2e-07 M, Vmax 0.0003833 mol s^-1 g^-1
Leishmania tropica: dihydrofolate reductase (EC 1.5.1.3). Source: Purification and characterization of the bifunctional thymidylate synthetase-dihydrofolate reductase from methotrexate-resistant Leishmania tropica (PMID 3922404).
  - NADPH + H+ + Dihydrofolate => NADP+ + 5,6,7,8-Tetrahydrofolate; rate law Michaelis-Menten; pH 7.8, 25 °C; Km(Dihydrofolate) 6e-07 ± 1e-07 M, concentration(NADPH) 0.0001 M, Vmax 0.0003 ± 1.667e-05 mol s^-1 g^-1
  - Dihydrofolate + NADPH + H+ => NADP+ + 5,6,7,8-Tetrahydrofolate; rate law Michaelis-Menten; pH 7, 25 °C; Km(Dihydrofolate) 1.5e-06 ± 1e-07 M, concentration(NADPH) 0.0001 M
  - H+ + Dihydrofolate + NADPH => NADP+ + 5,6,7,8-Tetrahydrofolate; rate law Michaelis-Menten; pH 7, 25 °C; concentration(Dihydrofolate) 0.0001 M, Km(NADPH) 2.7e-06 ± 1e-07 M
Mus musculus: dihydrofolate reductase (EC 1.5.1.3).
  - H+ + Dihydrofolate + NADPH => NADP+ + 5,6,7,8-Tetrahydrofolate; rate law Competitive inhibition; pH 7.5, 25 °C; Ki(Methotrexate) 4.3e-12 M, concentration(NADPH) 6.7e-05 M, concentration(Dihydrofolate) 0.0001 M
  - H+ + NADPH + Dihydrofolate => 5,6,7,8-Tetrahydrofolate + NADP+; rate law Competitive inhibition; pH 7.5, 25 °C; Ki(Dichloromethotrexate) 1.9e-12 M, concentration(NADPH) 6.7e-05 M, concentration(Dihydrofolate) 0.0001 M
  - NADPH + Dihydrofolate + H+ => NADP+ + 5,6,7,8-Tetrahydrofolate; rate law Inhibition; pH 7.5, 25 °C; Ki(Aminopterin) 6.7e-12 M, concentration(NADPH) 6.7e-05 M, concentration(Dihydrofolate) 0.0001 M
  - Dihydrofolate + H+ + NADPH => 5,6,7,8-Tetrahydrofolate + NADP+; rate law Inhibition; pH 7.5, 25 °C; concentration(NADPH) 6.7e-05 M, concentration(Dihydrofolate) 0.0001 M, Ki(4-(N-[(2,4-Diamino-6-pteridyl)methyl]-N-methylamino)benzoate) 1.4e-10 M
  - Dihydrofolate + NADPH + H+ => 5,6,7,8-Tetrahydrofolate + NADP+; rate law Inhibition; pH 7.5, 25 °C; concentration(Dihydrofolate) 0.0001 M, Ki(Pyrimethamine) 1.2e-09 M, concentration(NADPH) 6.7e-05 M
  - NADPH + Dihydrofolate + H+ => NADP+ + 5,6,7,8-Tetrahydrofolate; rate law Inhibition; pH 7.5, 25 °C; Ki(Triamterene) 1.1e-08 M, concentration(NADPH) 6.7e-05 M, concentration(Dihydrofolate) 0.0001 M
  - Dihydrofolate + H+ + NADPH => NADP+ + 5,6,7,8-Tetrahydrofolate; rate law Inhibition; pH 7.5, 25 °C; concentration(NADPH) 6.7e-05 M, Ki(Folate) 2e-08 M, concentration(Dihydrofolate) 0.0001 M
  - NADPH + H+ + Dihydrofolate => 5,6,7,8-Tetrahydrofolate + NADP+; rate law Inhibition; pH 7.5, 25 °C; concentration(Dihydrofolate) 0.0001 M, Ki(Pteroic acid) 3.7e-07 M, concentration(NADPH) 6.7e-05 M
  - H+ + Dihydrofolate + NADPH => 5,6,7,8-Tetrahydrofolate + NADP+; rate law Michaelis-Menten; pH 7.5, 25 °C; specific enz. activity 2.617e-09 katal g^-1, concentration(Dihydrofolate) 0 to 1e-06 M, Km(Dihydrofolate) 1e-07 M, Vmax 6.667e-06 katal g^-1, concentration(NADPH) 7.4e-05 M
Mus musculus: dihydrofolate reductase (EC 1.5.1.3), Dhfr (P00375). Source: Atypical transient state kinetics of recombinant human dihydrofolate reductase produced by hysteretic behavior. Comparison with dihydrofolate reductases from other sources (PMID 2492521).
  - Dihydrofolate + NADPH + H+ => 5,6,7,8-Tetrahydrofolate + NADP+; tissue L1210 cell; rate law Biphasic; pH 7.65, 20 °C; concentration(Dihydrofolate) 0.0001 M, kcat 66.4 s^-1, concentration(NADPH) 0.0001 M, concentration(unknown compound) 4e-06 M, kcat 5.7 s^-1
Mus musculus: dihydrofolate reductase (EC 1.5.1.3), Dhfr (P00375). Source: Site-directed mutagenesis of mouse dihydrofolate reductase. Mutants with increased resistance to methotrexate and trimethoprim (PMID 3045118).
  - Dihydrofolate + NADPH + H+ => NADP+ + 5,6,7,8-Tetrahydrofolate; recombinant; pH 7.9, 30 °C; concentration(NADPH) 1e-05 to 0.0001 M, concentration(Dihydrofolate) 0.0001 M, concentration(unknown compound) 2e-08 to 2e-07 M, Km(NADPH) 1.4e-05 M, Vmax 6.667 s^-1
  - NADPH + H+ + Dihydrofolate => 5,6,7,8-Tetrahydrofolate + NADP+; recombinant; pH 7.9, 30 °C; concentration(NADPH) 1e-05 to 0.0001 M, concentration(Dihydrofolate) 0.0001 M, Vmax 6 s^-1, concentration(unknown compound) 2e-08 to 2e-07 M, Km(NADPH) 1.5e-05 M
  - H+ + NADPH + Dihydrofolate => NADP+ + 5,6,7,8-Tetrahydrofolate; concentration(NADPH) 1e-05 to 0.0001 M, Km(NADPH) 2e-05 M, concentration(Enzyme) 2e-08 to 2e-07 M, Vmax 0.6 s^-1, concentration(Dihydrofolate) 0.0001 M
  - NADPH + H+ + Dihydrofolate => NADP+ + 5,6,7,8-Tetrahydrofolate; Km(NADPH) 1.4e-06 M, Vmax 0.1 s^-1, concentration(Dihydrofolate) 0.0001 M, concentration(NADPH) 1e-05 to 0.0001 M, concentration(Enzyme) 2e-08 to 2e-07 M
  - NADPH + H+ + Dihydrofolate => 5,6,7,8-Tetrahydrofolate + NADP+; concentration(Dihydrofolate) 0.0001 M, concentration(Enzyme) 2e-08 to 2e-07 M, Km(NADPH) 2.5e-05 M, Vmax 0.1667 s^-1, concentration(NADPH) 1e-05 to 0.0001 M
  - H+ + Dihydrofolate + NADPH => 5,6,7,8-Tetrahydrofolate + NADP+; concentration(Enzyme) 2e-08 to 2e-07 M, concentration(NADPH) 1e-05 to 0.0001 M, concentration(Dihydrofolate) 0.0001 M, Vmax 5.5 s^-1, Km(NADPH) 3.3e-05 M
  - Dihydrofolate + NADPH + H+ => 5,6,7,8-Tetrahydrofolate + NADP+; Km(NADPH) 1.1e-05 M, concentration(Enzyme) 2e-08 to 2e-07 M, Vmax 1 s^-1, concentration(Dihydrofolate) 0.0001 M, concentration(NADPH) 1e-05 to 0.0001 M
  - Dihydrofolate + H+ + NADPH => 5,6,7,8-Tetrahydrofolate + NADP+; Vmax 6.333 s^-1, Km(NADPH) 2e-05 M, concentration(Enzyme) 2e-08 to 2e-07 M, concentration(NADPH) 1e-05 to 0.0001 M, concentration(Dihydrofolate) 0.0001 M
  - H+ + NADPH + Dihydrofolate => NADP+ + 5,6,7,8-Tetrahydrofolate; concentration(Enzyme) 2e-08 to 2e-07 M, Km(NADPH) 3.1e-05 M, Vmax 8 s^-1, concentration(NADPH) 1e-05 to 0.0001 M, concentration(Dihydrofolate) 0.0001 M
  - H+ + NADPH + Dihydrofolate => 5,6,7,8-Tetrahydrofolate + NADP+; concentration(NADPH) 1e-05 to 0.0001 M, Vmax 14.17 s^-1, concentration(Dihydrofolate) 0.0001 M, concentration(Enzyme) 2e-08 to 2e-07 M, Km(NADPH) 2.9e-05 M
  - H+ + Dihydrofolate + NADPH => 5,6,7,8-Tetrahydrofolate + NADP+; Vmax 3.833 s^-1, concentration(Dihydrofolate) 0.0001 M, Km(NADPH) 2.1e-05 M, concentration(Enzyme) 2e-08 to 2e-07 M, concentration(NADPH) 1e-05 to 0.0001 M
  - NADPH + Dihydrofolate + H+ => NADP+ + 5,6,7,8-Tetrahydrofolate; concentration(Enzyme) 2e-08 to 2e-07 M, concentration(Dihydrofolate) 0.0001 M, concentration(NADPH) 1e-05 to 0.0001 M, Km(NADPH) 1.6e-05 M
  - NADPH + Dihydrofolate + H+ => NADP+ + 5,6,7,8-Tetrahydrofolate; recombinant; pH 7.9, 30 °C; Vmax 6.667 s^-1, Km(Dihydrofolate) 4e-08 M, concentration(unknown compound) 2e-08 to 2e-07 M, concentration(NADPH) 0.0001 M, concentration(Dihydrofolate) 5e-06 to 1.5e-05 M
  - NADPH + H+ + Dihydrofolate => NADP+ + 5,6,7,8-Tetrahydrofolate; recombinant; pH 7.9, 30 °C; Km(Dihydrofolate) 9e-08 M, concentration(unknown compound) 2e-08 to 2e-07 M, Vmax 6 s^-1, concentration(Dihydrofolate) 5e-06 to 1.5e-05 M, concentration(NADPH) 0.0001 M
  - Dihydrofolate + H+ + NADPH => 5,6,7,8-Tetrahydrofolate + NADP+; concentration(Enzyme) 2e-08 to 2e-07 M, concentration(Dihydrofolate) 1e-06 to 1e-05 M, concentration(NADPH) 0.0001 M, Km(Dihydrofolate) 2e-06 M, Vmax 0.6 s^-1
  - H+ + Dihydrofolate + NADPH => NADP+ + 5,6,7,8-Tetrahydrofolate; concentration(Enzyme) 2e-08 to 2e-07 M, concentration(Dihydrofolate) 5e-06 to 1.5e-05 M, Km(Dihydrofolate) 1e-06 M, Vmax 0.1 s^-1, concentration(NADPH) 0.0001 M
  - NADPH + H+ + Dihydrofolate => NADP+ + 5,6,7,8-Tetrahydrofolate; concentration(NADPH) 0.0001 M, concentration(Dihydrofolate) 6e-06 to 6e-05 M, Km(Dihydrofolate) 1e-05 M, Vmax 0.1667 s^-1, concentration(Enzyme) 2e-08 to 2e-07 M
  - Dihydrofolate + NADPH + H+ => NADP+ + 5,6,7,8-Tetrahydrofolate; concentration(Enzyme) 2e-08 to 2e-07 M, concentration(Dihydrofolate) 1e-06 to 1e-05 M, concentration(NADPH) 0.0001 M, Vmax 5.5 s^-1, Km(Dihydrofolate) 4.5e-06 M
  - Dihydrofolate + H+ + NADPH => NADP+ + 5,6,7,8-Tetrahydrofolate; Km(Dihydrofolate) 2.5e-06 M, Vmax 1 s^-1, concentration(Dihydrofolate) 1e-06 to 1e-05 M, concentration(Enzyme) 2e-08 to 2e-07 M, concentration(NADPH) 0.0001 M
  - H+ + Dihydrofolate + NADPH => NADP+ + 5,6,7,8-Tetrahydrofolate; Vmax 6.333 s^-1, concentration(Enzyme) 2e-08 to 2e-07 M, Km(Dihydrofolate) 4.3e-06 M, concentration(NADPH) 0.0001 M, concentration(Dihydrofolate) 1e-06 to 1e-05 M
  - Dihydrofolate + H+ + NADPH => 5,6,7,8-Tetrahydrofolate + NADP+; concentration(NADPH) 0.0001 M, Vmax 8 s^-1, concentration(Enzyme) 2e-08 to 2e-07 M, concentration(Dihydrofolate) 1e-06 to 1e-05 M, Km(Dihydrofolate) 2.3e-06 M
  - NADPH + Dihydrofolate + H+ => NADP+ + 5,6,7,8-Tetrahydrofolate; concentration(Dihydrofolate) 1e-06 to 1e-05 M, Km(Dihydrofolate) 2e-06 M, concentration(Enzyme) 2e-08 to 2e-07 M, concentration(NADPH) 0.0001 M, Vmax 14.17 s^-1
  - NADPH + Dihydrofolate + H+ => 5,6,7,8-Tetrahydrofolate + NADP+; Km(Dihydrofolate) 1.2e-05 M, concentration(Dihydrofolate) 6e-06 to 6e-05 M, concentration(NADPH) 0.0001 M, concentration(Enzyme) 2e-08 to 2e-07 M, Vmax 3.833 s^-1
  - H+ + NADPH + Dihydrofolate => NADP+ + 5,6,7,8-Tetrahydrofolate; Km(Dihydrofolate) 2e-05 M, concentration(Enzyme) 2e-08 to 2e-07 M, concentration(NADPH) 0.0001 M, concentration(Dihydrofolate) 6e-06 to 6e-05 M
  - NADPH + H+ + Dihydrofolate => 5,6,7,8-Tetrahydrofolate + NADP+; inhibited by Trimethoprim; rate law Inhibition; recombinant; pH 7.9, 30 °C; concentration(Trimethoprim) 1e-06 to 0.005 M, concentration(unknown compound) 2e-08 to 2e-07 M, concentration(Dihydrofolate) 5e-05 M, Ki(Trimethoprim) 3.5e-06 M, concentration(NADPH) 0.0001 M
  - H+ + NADPH + Dihydrofolate => 5,6,7,8-Tetrahydrofolate + NADP+; inhibited by Trimethoprim; Ki(Trimethoprim) 0.00036 M, concentration(Dihydrofolate) 5e-05 M, concentration(Enzyme) 2e-08 to 2e-07 M, concentration(Trimethoprim) 1e-06 to 0.005 M, concentration(NADPH) 0.0001 M
  - Dihydrofolate + NADPH + H+ => NADP+ + 5,6,7,8-Tetrahydrofolate; inhibited by Trimethoprim; concentration(NADPH) 0.0001 M, concentration(Enzyme) 2e-08 to 2e-07 M, concentration(Trimethoprim) 1e-06 to 0.005 M, Ki(Trimethoprim) 5.5e-05 M, concentration(Dihydrofolate) 5e-05 M
  - NADPH + Dihydrofolate + H+ => 5,6,7,8-Tetrahydrofolate + NADP+; inhibited by Trimethoprim; Ki(Trimethoprim) 8e-06 M, concentration(Trimethoprim) 1e-06 to 0.005 M, concentration(Dihydrofolate) 5e-05 M, concentration(NADPH) 0.0001 M, concentration(Enzyme) 2e-08 to 2e-07 M
  - NADPH + Dihydrofolate + H+ => NADP+ + 5,6,7,8-Tetrahydrofolate; inhibited by Trimethoprim; concentration(Trimethoprim) 1e-06 to 0.005 M, concentration(NADPH) 0.0001 M, concentration(Enzyme) 2e-08 to 2e-07 M, concentration(Dihydrofolate) 5e-05 M, Ki(Trimethoprim) 3e-06 M
  - NADPH + H+ + Dihydrofolate => 5,6,7,8-Tetrahydrofolate + NADP+; inhibited by Trimethoprim; concentration(Trimethoprim) 1e-06 to 0.005 M, Ki(Trimethoprim) 4e-06 M, concentration(NADPH) 0.0001 M, concentration(Enzyme) 2e-08 to 2e-07 M, concentration(Dihydrofolate) 5e-05 M
  - NADPH + H+ + Dihydrofolate => NADP+ + 5,6,7,8-Tetrahydrofolate; inhibited by Trimethoprim; concentration(Enzyme) 2e-08 to 2e-07 M, concentration(Dihydrofolate) 5e-05 M, Ki(Trimethoprim) 3e-06 M, concentration(NADPH) 0.0001 M, concentration(Trimethoprim) 1e-06 to 0.005 M
  - NADPH + Dihydrofolate + H+ => NADP+ + 5,6,7,8-Tetrahydrofolate; inhibited by Methotrexate; rate law Inhibition; recombinant; pH 7.9, 30 °C; Ki(Methotrexate) 2.5e-11 M, concentration(unknown compound) 2e-08 to 2e-07 M, concentration(Dihydrofolate) 5e-05 M, concentration(NADPH) 0.0001 M
  - NADPH + Dihydrofolate + H+ => 5,6,7,8-Tetrahydrofolate + NADP+; inhibited by Methotrexate; concentration(Dihydrofolate) 5e-05 M, concentration(NADPH) 0.0001 M, concentration(Enzyme) 2e-08 to 2e-07 M, Ki(Methotrexate) 2.68e-09 M
  - Dihydrofolate + H+ + NADPH => NADP+ + 5,6,7,8-Tetrahydrofolate; inhibited by Methotrexate; Ki(Methotrexate) 2e-10 M, concentration(NADPH) 0.0001 M, concentration(Dihydrofolate) 5e-05 M, concentration(Enzyme) 2e-08 to 2e-07 M
Pisum sativum: methylenetetrahydrofolate dehydrogenase (NADP+) (EC 1.5.1.5), Q9ZTV0. Source: Enzymes for synthesis of 10-formyltetrahydrofolate in plants. Characterization of a monofunctional 10-formyltetrahydrofolate synthetase and copurification of 5,10-methylenetetrahydrofolate dehydrogenase and 5,10-methenyltetrahydrofolate cyclohydrolase activities (PMID 8304211).
  - 5,6,7,8-Tetrahydrofolate + NADP+ => H+ + Dihydrofolate + NADPH; tissue cotyledon; pH 6.5; Km(NADP+) 1.07e-05 M, Km(5,6,7,8-Tetrahydrofolate) 7.7e-06 M, specific enz. activity 0.0005417 mol s^-1 g^-1
Plasmodium falciparum: dihydrofolate reductase (EC 1.5.1.3), P13922. Source: Pyrimethamine-resistant dihydrofolate reductase enzymes of Plasmodium falciparum are not enzymatically compromised in vitro (PMID 17451822).
  - Dihydrofolate + H+ + NADPH => 5,6,7,8-Tetrahydrofolate + NADP+; rate law Michaelis-Menten; recombinant; pH 7, 25 °C; concentration(Dihydrofolate) 3.5e-06 to 0.000225 M, concentration(NADPH) 0.0001 M, kcat 1.24 ± 0.11 s^-1, Km(Dihydrofolate) 4.44e-05 ± 1.21e-05 M, kcat/Km(Dihydrofolate) 2.8e+04 M^-1 s^-1
  - NADPH + H+ + Dihydrofolate => 5,6,7,8-Tetrahydrofolate + NADP+; kcat 1.23 ± 0.35 s^-1, Km(7,8-Dihydrofolate) 2.09e-05 ± 5.5e-06 M, kcat/Km(7,8-Dihydrofolate) 5.9e+04 M^-1 s^-1, concentration(NADPH) 0.0001 M, concentration(7,8-Dihydrofolate) 3.5e-06 to 0.000225 M
  - NADPH + H+ + Dihydrofolate => NADP+ + 5,6,7,8-Tetrahydrofolate; Km(7,8-Dihydrofolate) 2.07e-05 ± 6.8e-06 M, kcat 1.42 ± 0.57 s^-1, kcat/Km(7,8-Dihydrofolate) 6.9e+04 M^-1 s^-1, concentration(7,8-Dihydrofolate) 3.5e-06 to 0.000225 M, concentration(NADPH) 0.0001 M
  - H+ + NADPH + Dihydrofolate => NADP+ + 5,6,7,8-Tetrahydrofolate; concentration(7,8-Dihydrofolate) 3.5e-06 to 0.000225 M, Km(7,8-Dihydrofolate) 1.02e-05 ± 5.1e-06 M, kcat/Km(7,8-Dihydrofolate) 6.6e+04 M^-1 s^-1, concentration(NADPH) 0.0001 M, kcat 0.68 ± 0.17 s^-1
  - Dihydrofolate + H+ + NADPH => NADP+ + 5,6,7,8-Tetrahydrofolate; rate law Michaelis-Menten; recombinant; pH 7, 25 °C; kcat 1.24 ± 0.11 s^-1, concentration(Dihydrofolate) 0.0001 M, Km(NADPH) 2.32e-05 ± 9.5e-06 M, concentration(NADPH) 3.5e-06 to 0.000225 M
  - H+ + Dihydrofolate + NADPH => 5,6,7,8-Tetrahydrofolate + NADP+; Km(NADPH) 3.79e-05 ± 1.19e-05 M, kcat 1.23 ± 0.35 s^-1, concentration(7,8-Dihydrofolate) 0.0001 M, concentration(NADPH) 3.5e-06 to 0.000225 M
  - H+ + NADPH + Dihydrofolate => NADP+ + 5,6,7,8-Tetrahydrofolate; Km(NADPH) 3.73e-05 ± 1.32e-05 M, kcat 1.42 ± 0.57 s^-1, concentration(NADPH) 3.5e-06 to 0.000225 M, concentration(7,8-Dihydrofolate) 0.0001 M
  - H+ + NADPH + Dihydrofolate => 5,6,7,8-Tetrahydrofolate + NADP+; kcat 0.68 ± 0.17 s^-1, concentration(7,8-Dihydrofolate) 0.0001 M, Km(NADPH) 3.09e-05 ± 1.22e-05 M, concentration(NADPH) 3.5e-06 to 0.000225 M
Plasmodium falciparum: dihydrofolate reductase (EC 1.5.1.3), Q8I1R6. Source: Lead discovery of inhibitors of the dihydrofolate reductase domain of Plasmodium falciparum dihydrofolate reductase-thymidylate synthase (PMID 9207187).
  - H+ + Dihydrofolate + NADPH => NADP+ + 5,6,7,8-Tetrahydrofolate; inhibited by 2-Amino-1,4-dihydro-4,4,7,8-tetramethyl-s-triazino(1,2-a)-benzimidazole; rate law Competitive inhibition; recombinant; pH 7.6, 37 °C; Ki(2-Amino-1,4-dihydro-4,4,7,8-tetramethyl-s-triazino(1,2-a)-benzimidazole) 5.4e-07 M, concentration(Dihydrofolate) 0 to 0.0001 M, concentration(NADPH) 0.0001 M, concentration(2-Amino-1,4-dihydro-4,4,7,8-tetramethyl-s-triazino(1,2-a)-benzimidazole) 0 to 1.2e-06 M, IC50(2-Amino-1,4-dihydro-4,4,7,8-tetramethyl-s-triazino(1,2-a)-benzimidazole) 1.4e-06 M
  - Dihydrofolate + NADPH + H+ => 5,6,7,8-Tetrahydrofolate + NADP+; inhibited by 3-Amino-1-methyl-5H-pyrido(4,3-b)indole acetate; rate law Competitive inhibition; recombinant; pH 7.6, 37 °C; concentration(NADPH) 0.0001 M, concentration(3-Amino-1-methyl-5H-pyrido(4,3-b)indole acetate) 0 to 3e-05 M, Ki(3-Amino-1-methyl-5H-pyrido(4,3-b)indole acetate) 8.7e-06 M, IC50(3-Amino-1-methyl-5H-pyrido(4,3-b)indole acetate) 2.1e-05 M, concentration(Dihydrofolate) 0 to 0.0004 M
  - H+ + Dihydrofolate + NADPH => NADP+ + 5,6,7,8-Tetrahydrofolate; inhibited by Pyrimethamine; concentration(Dihydrofolate) 0.0001 M, concentration(NADPH) 0.0001 M, concentration(Pyrimethamine) 0.0001 M, IC50(Pyrimethamine) 2.5e-09 M
  - H+ + Dihydrofolate + NADPH => 5,6,7,8-Tetrahydrofolate + NADP+; inhibited by Cycloguanil; IC50(Cycloguanil) 2.7e-08 M, concentration(Dihydrofolate) 0.0001 M, concentration(Cycloguanil) 0.0001 M, concentration(NADPH) 0.0001 M
  - Dihydrofolate + NADPH + H+ => NADP+ + 5,6,7,8-Tetrahydrofolate; inhibited by Methotrexate; IC50(Methotrexate) 1.7e-09 M, concentration(Methotrexate) 0.0001 M, concentration(Dihydrofolate) 0.0001 M, concentration(NADPH) 0.0001 M
  - H+ + NADPH + Dihydrofolate => 5,6,7,8-Tetrahydrofolate + NADP+; inhibited by 2,4-Diaminopteridine; concentration(2,4-Diaminopteridine) 0.0001 M, concentration(NADPH) 0.0001 M, concentration(Dihydrofolate) 0.0001 M, IC50(2,4-Diaminopteridine) 0.00086 M
Pneumocystis carinii: dihydrofolate reductase (EC 1.5.1.3), P16184. Source: Correlations of inhibitor kinetics for Pneumocystis jirovecii and human dihydrofolate reductase with structural data for human active site mutant enzyme complexes (PMID 19196009).
  - NADPH + Dihydrofolate + H+ => NADP+ + 5,6,7,8-Tetrahydrofolate; rate law Michaelis-Menten; recombinant; pH 7.4, 37 °C; concentration(NADPH) 0.000117 M, Km(Dihydrofolate) 4.9e-06 ± 3e-07 M, kcat/Km(Dihydrofolate) 5.8e+07 M^-1 s^-1, kcat 284 ± 13 s^-1
  - NADPH + H+ + Dihydrofolate => 5,6,7,8-Tetrahydrofolate + NADP+; rate law Michaelis-Menten; recombinant; pH 7.4, 37 °C; Km(NADPH) 1.45e-05 ± 2.2e-06 M, kcat 284 ± 13 s^-1
  - Dihydrofolate + NADPH + H+ => 5,6,7,8-Tetrahydrofolate + NADP+; kcat/Km(Dihydrofolate) 4e+06 M^-1 s^-1, Km(Dihydrofolate) 8.5e-06 ± 8.7e-07 M, concentration(NADPH) 0.000117 M, kcat 36 ± 2.4 s^-1
  - NADPH + H+ + Dihydrofolate => NADP+ + 5,6,7,8-Tetrahydrofolate; kcat 36 ± 2.4 s^-1, Km(NADPH) 9.2e-06 ± 1.9e-06 M
  - NADPH + Dihydrofolate + H+ => NADP+ + 5,6,7,8-Tetrahydrofolate; inhibited by Trimethoprim; rate law Competitive inhibition; recombinant; pH 7.4, 37 °C; Ki(Trimethoprim) 8e-07 ± 3e-07 M, concentration(NADPH) 0.000117 M, Km(Dihydrofolate) 4.9e-06 ± 3e-07 M, kcat 284 ± 13 s^-1
  - Dihydrofolate + NADPH + H+ => 5,6,7,8-Tetrahydrofolate + NADP+; inhibited by Methotrexate; rate law Tight-binding; recombinant; pH 7.4, 37 °C; Km(Dihydrofolate) 4.9e-06 ± 3e-07 M, Ki(Methotrexate) 1.4e-11 ± 4e-12 M, concentration(NADPH) 0.000117 M, kcat 284 ± 13 s^-1
  - H+ + Dihydrofolate + NADPH => NADP+ + 5,6,7,8-Tetrahydrofolate; inhibited by PY957; rate law Mixed inhibition; recombinant; pH 7.4, 37 °C; Km(Dihydrofolate) 4.9e-06 ± 3e-07 M, Ki(PY957) 2.19e-08 ± 9.3e-09 M, concentration(NADPH) 0.000117 M, kcat 284 ± 13 s^-1
  - H+ + Dihydrofolate + NADPH => NADP+ + 5,6,7,8-Tetrahydrofolate; inhibited by Trimethoprim; Ki(Trimethoprim) 7.5e-08 ± 3.9e-09 M, kcat 36 ± 2.4 s^-1, Km(Dihydrofolate) 8.5e-06 ± 8.7e-07 M, concentration(NADPH) 0.000117 M
  - NADPH + H+ + Dihydrofolate => 5,6,7,8-Tetrahydrofolate + NADP+; inhibited by Methotrexate; concentration(NADPH) 0.000117 M, kcat 36 ± 2.4 s^-1, Ki(Methotrexate) 6.3e-11 ± 4e-10 M, Km(Dihydrofolate) 8.5e-06 ± 8.7e-07 M
  - H+ + NADPH + Dihydrofolate => 5,6,7,8-Tetrahydrofolate + NADP+; inhibited by PY957; kcat 36 ± 2.4 s^-1, Ki(PY957) 7.6e-09 ± 1.9e-09 M, Km(Dihydrofolate) 8.5e-06 ± 8.7e-07 M, concentration(NADPH) 0.000117 M